IL2RA (Homo sapiens): relations recorded in Comparative Toxicogenomics Database
This database curates links between chemicals and genes. Its gene-to-gene pairs are inferred by rule, often only because both genes are linked to the same chemical, so the cited papers may not show a direct effect.

IL2RA has its expression controlled by IL2 [PMID 8206753, 11485747, 16585578].
IL2RA is affected by (+)-catechin [PMID 15465739]; 2-tert-butylhydroquinone [PMID 23945499]; 3-isobutyl-1-methyl-7H-xanthine [PMID 1709825]; Arsenic [PMID 19962721]; CGP 52608 [PMID 28238834]; Flavonoids analog [PMID 15465739]; N-(4-aminobutyl)-5-chloronaphthalene-2-sulfonamide [PMID 1709825]; Pentoxifylline [PMID 1709825, 25433234]; S-(1,2-dichlorovinyl)-L-cysteine [PMID 35811015]; Silver [PMID 25172299]; Zinc deficiency [PMID 16930873, 16979875, 17162254]; aflatoxin B1 [PMID 30157460]; alpha phellandrene [PMID 25075043]; asbestos [PMID 25162674]; atorvastatin [PMID 16387846]; beclomethasone [PMID 8111605, 9314351]; benzo[a]pyrene [PMID 27901495]; birabresib [PMID 27067814]; bisphenol A [PMID 29066408, 31601247]; bucladesine [PMID 1709825, 25433234]; calcitriol [PMID 3093070, 15879110]; capsiate [PMID 12115659]; clozapine [PMID 8067274]; colforsin daropate hydrochloride [PMID 1709825]; cordycepin [PMID 12398919].
IL2RA is affected by cyclosporin A [PMID 8586487, 12296857]; dexamethasone [PMID 8206753]; dichloroacetic acid [PMID 26343699]; fluoride salt [PMID 19962721]; folic acid [PMID 21867686]; fragrance [PMID 24768652]; ionomycin [PMID 8586487, 26343699]; isopentenyl diphosphate [PMID 15879110]; lipopolysaccharide [PMID 22169119, 35811015]; mesalamine [PMID 7815356]; methotrexate [PMID 24449571]; nickel atom [PMID 14575637, 24768652, 25583101]; o-anisidine [PMID 28089782]; ouabain [PMID 7593202]; phorbol 13-acetate 12-myristate [PMID 7815356, 8586487, 12421932, 12749906, 16979875, 26343699 and 1 more]; pimecrolimus [PMID 12296857]; polyphenol [PMID 15465739]; propofol [PMID 16119599]; prostaglandin E2 [PMID 2948675]; prostratin [PMID 27067814]; simvastatin [PMID 16387846, 18453621]; sirolimus [PMID 8586487]; sodium arsenite [PMID 12760830, 16275621, 21281968]; sulfasalazine [PMID 7815356]; tetrathiomolybdate(2-) [PMID 19323979].
IL2RA is affected by theophylline [PMID 1709825]; thiopental [PMID 16119599]; trichloroacetic acid [PMID 26343699]; trichloroethene [PMID 26343699]; trichostatin A [PMID 14575637]; valproic acid [PMID 29154799]; zalcitabine [PMID 7606800]; zidovudine [PMID 7606800].
IL2RA is in a complex with BRD4; POLR2A; RORA.